Transport Inner Membrane in Escherichia coli UM146
Subsystem of iUMN146_1321, a genome-scale metabolic model of Escherichia coli UM146. It holds 9 reactions and 6 genes.

reaction | equation | compartment | EC | gene rule | PMID
Tartrate facilitated transport periplasm | L-tartrate [periplasm] <=> L-tartrate [cytosol] | several | - | - | -
L cystine uptake via ABC system periplasm | ATP [cytosol] + L Cystine [periplasm] + H2O [cytosol] => ADP [cytosol] + L Cystine [cytosol] + H+ [cytosol] + Phosphate [cytosol] | several | 3.6.3.21 | - | -
Aminoimidazole riboside facilitated transport periplasm | Aminoimidazole-riboside [periplasm] <=> Aminoimidazole-riboside [cytosol] | several | - | - | -
Salmochelin S4 transport via ABC system periplasm | ATP [cytosol] + H2O [cytosol] + Salmochelin-S4 [cytosol] => ADP [cytosol] + H+ [cytosol] + Phosphate [cytosol] + Salmochelin-S4 [periplasm] | several | - | UM146_12300 | -
Oxaloacetate transport via proton symport 2 H  periplasm | 2 H+ [periplasm] + Oxaloacetate [periplasm] => 2 H+ [cytosol] + Oxaloacetate [cytosol] | several | - | UM146_17795 | -
Enterochelin transport2 via ABC system periplasm | ATP [cytosol] + Enterochelin [cytosol] + H2O [cytosol] => ADP [cytosol] + Enterochelin [periplasm] + H+ [cytosol] + Phosphate [cytosol] | several | - | UM146_12300 | -
Cellobiose transport via PEPPyr  periplasm | Cellobiose [periplasm] + Phosphoenolpyruvate [cytosol] => Cellobiose 6 phosphate [cytosol] + Pyruvate [cytosol] | several | - | UM146_09345 and UM146_09340 and UM146_09335 | -
4 hydroxyphenylacetate transport in via proton symport periplasm | 4-Hydroxyphenylacetate [periplasm] + H+ [periplasm] => 4-Hydroxyphenylacetate [cytosol] + H+ [cytosol] | several | - | UM146_05570 | -
Salicin transport via PEPPyr  periplasm | Phosphoenolpyruvate [cytosol] + Salicin [periplasm] => Pyruvate [cytosol] + Salicin 6-phosphate [cytosol] | several | - | UM146_09345 and UM146_09340 and UM146_09335 | -